Causal activity model. Organism: Danio rerio.

1. activity of crk [PMID 34268820]
   is causally upstream of or within retina layer formation [PMID 34268820]
2. activity of crkl [PMID 34268820]
   is causally upstream of or within retina layer formation [PMID 34268820]

Gene products: crk, crkl

Model: retina layer formation enabled by crk, crkl (D. rerio)